RET (ret proto-oncogene)
Signalling relations curated in SPIKE. Organism: Homo sapiens.

- Upstream: SOX10 activates (+) RET by transcription regulation [Lang 2003, PMID 12668617]
- Upstream: SOX10 regulates (effect not stated) RET by transcription regulation [Lang 2000, PMID 11032856]
- Downstream: RET activates (+) SHC1 by phosphorylation [Bocciardi 1997, PMID 9393871]
- Downstream: RET activates (+) GRB2 by phosphorylation [Bocciardi 1997, PMID 9393871]
- Interacts with: FRS2 (IP) [PMID 16189514]; GFRA1 (IP) [PMID 16189514]; SHC1 (IP) [PMID 9047383, 15677445, 16189514]; CBL (IP) [PMID 12727845]; FAU (IP) [PMID 15677445]; GRB7 (IP) [PMID 16189514]; GRB2 (IP) [PMID 15677445, 16189514]; DOK2 (IP) [PMID 16189514]; SRC (IP) [PMID 16189514]; STAT3 (IP) [PMID 16189514]